Curated lipid reactions of one Homo sapiens enzyme (SwissLipids):

- 1-hexadecanoyl-2-(5Z,8Z,11Z,14Z-eicosatetraenoyl)-sn-glycero-3-phosphocholine + H2O => 2-(5Z,8Z,11Z,14Z-eicosatetraenoyl)-sn-glycero-3-phosphocholine + hexadecanoate + H+ [RHEA:40572]
- H2O + 1-O-(1Z-hexadecenyl)-2-(5Z,8Z,11Z,14Z-eicosatetraenoyl)-sn-glycero-3-phosphocholine => 1-O-(1Z-hexadecenyl)-sn-glycero-3-phosphocholine + (5Z,8Z,11Z,14Z)-eicosatetraenoate + H+ [RHEA:40580]
- H2O + 1-acyl-2-(9Z,12Z)-octadecadienoyl-sn-glycero-3-phosphoethanolamine => (9Z,12Z)-octadecadienoate + 1-acyl-sn-glycero-3-phosphoethanolamine + H+ [RHEA:40640]
- H2O + 1-acyl-2-(9Z,12Z)-octadecadienoyl-sn-glycero-3-phosphocholine => (9Z,12Z)-octadecadienoate + 1-acyl-sn-glycero-3-phosphocholine + H+ [RHEA:40644]
- H2O + 1-acyl-2-(5Z,8Z,11Z,14Z)-eicosatetraenoyl-sn-glycero-3-phosphoethanolamine => H+ + 1-acyl-sn-glycero-3-phosphoethanolamine + (5Z,8Z,11Z,14Z)-eicosatetraenoate [RHEA:40648]
- 1-acyl-2-(5Z,8Z,11Z,14Z)-eicosatetraenoyl-sn-glycero-3-phosphocholine + H2O => H+ + (5Z,8Z,11Z,14Z)-eicosatetraenoate + 1-acyl-sn-glycero-3-phosphocholine [RHEA:40652]
- 1-hexadecanoyl-sn-glycero-3-phosphocholine + H2O => sn-glycerol 3-phosphate + hexadecanoate + H+ [RHEA:40436]
- 1-octadecanoyl-2-(9Z-octadecenoyl)-sn-glycero-3-phosphocholine + H2O => 1-octadecanoyl-sn-glycero-3-phosphocholine + H+ + (9Z)-octadecenoate [RHEA:40820]
- 1-octadecanoyl-2-(9Z-octadecenoyl)-sn-glycero-3-phosphocholine + H2O => 2-(9Z-octadecenoyl)-sn-glycero-3-phosphocholine + H+ + octadecanoate [RHEA:40824]
- 1-hexadecanoyl-2-(9Z-octadecenoyl)-sn-glycero-3-phosphocholine + H2O => (9Z)-octadecenoate + H+ + 1-hexadecanoyl-sn-glycero-3-phosphocholine [RHEA:38780]
- H2O + 1-hexadecanoyl-2-(4Z,7Z,10Z,13Z,16Z,19Z-docosahexaenoyl)-sn-glycero-3-phosphocholine => hexadecanoate + H+ + 2-(4Z,7Z,10Z,13Z,16Z,19Z-docosahexaenoyl)-sn-glycero-3-phosphocholine [RHEA:41064]
- 1-hexadecanoyl-2-(5Z,8Z,11Z,14Z-eicosatetraenoyl)-sn-glycero-3-phosphoethanolamine + H2O => H+ + (5Z,8Z,11Z,14Z)-eicosatetraenoate + 1-hexadecanoyl-sn-glycero-3-phosphoethanolamine [RHEA:40432]
- 1',3'-bis-[1,2-di-(9Z,12Z-octadecadienoyl)-sn-glycero-3-phospho]-glycerol + H2O => (9Z,12Z)-octadecadienoate + 1'-[1,2-di-(9Z,12Z-octadecadienoyl)-sn-glycero-3-phospho]-3'-[1-(9Z,12Z-octadecadienoyl)-sn-glycero-3-phospho]-glycerol + H(+) [RHEA:52813]
- 1-O-(1Z-hexadecenyl)-2-(9Z-octadecenoyl)-sn-glycero-3-phosphocholine + H2O => (9Z)-octadecenoate + 1-(1Z-hexadecenyl)-sn-glycero-3-phosphocholine + H+ [RHEA:67157]
- H2O + 1-hexadecanoyl-2-(9Z,12Z-octadecadienoyl)-sn-glycero-3-phosphocholine => H+ + (9Z,12Z)-octadecadienoate + 1-hexadecanoyl-sn-glycero-3-phosphocholine [RHEA:40812]
- 1-hexadecanoyl-2-(5Z,8Z,11Z,14Z-eicosatetraenoyl)-sn-glycero-3-phosphocholine + H2O => 1-hexadecanoyl-sn-glycero-3-phosphocholine + H+ + (5Z,8Z,11Z,14Z)-eicosatetraenoate [RHEA:40428]
- 1ʼ-[1-acyl-2-(9-hydroxy-(10E,12Z)-octadecadienoyl)-sn-glycero-3-phospho]-3ʼ-[1,2-diacyl-sn-glycero-3-phospho]-glycerol + H2O => 1ʼ-[1,2-diacyl-sn-glycero-3-phospho],3ʼ-[1-acyl-sn-glycero-3-phospho]-glycerol + 9-hydroxy-(10E,12Z)-octadecadienoate + H+ [RHEA:67273]

The entry described above is PNPLA8 (Calcium-independent phospholipase A2-gamma, Q9NP80), Homo sapiens.